# HutR regulon

Organism: Staphylococcus capitis SK14
Source: RegPrecise 3
Regulator type: Transcription factor
Regulation mode: activator (repressor)
Size: 3 genes in 2 operons
Method: comparative genomics reconstruction; positions are relative to the first gene's start codon

Regulated operons:
- hutU-hutI. Sites: ATAAATAATTAGTTTAT at -240 (score 5.1); ATAATTAGTTTATTTAT at -236 (score 6.2). Genes: hutU (STACA0001_1156): urocanate hydratase; hutI (STACA0001_1157): imidazolonepropionase.
- hutR. Site: ATAAATAAACTAATTAT at -51 (score 6.2). Genes: hutR (STACA0001_1155): predicted regulator of histidine utilization, LysR family.

Biological process: Histidine utilization
Effector: Histidine
Regulator family: LysR
Regulator locus tag: STACA0001_1155
Regulog: HutR - Staphylococcaceae
